RHEA:21480: 2-furoyl-CoA dehydrogenase

Enzyme classification: EC 1.3.99.8, 2-furoyl-CoA dehydrogenase
Equation: 2-furoyl-CoA + A + H2O = 5-hydroxy-2-furoyl-CoA + AH2 + H(+)
Left side:
- 2-furoyl-CoA [2-furoyl-CoA(4−)]: CHEBI:57333; formula C26H34N7O18P3S, charge -4; SMILES CC(C)(COP(=O)([O-])OP(=O)([O-])OC[C@H]1O[C@@H](n2cnc3c(N)ncnc32)[C@H](O)[C@@H]1OP(=O)([O-])[O-])[C@@H](O)C(=O)NCCC(=O)NCCSC(=O)c1ccco1
- A [hydrogen acceptor]: CHEBI:13193; formula R, charge 0; SMILES *
- H2O [water]: CHEBI:15377; formula H2O, charge 0; SMILES O
Right side:
- 5-hydroxy-2-furoyl-CoA [5-hydroxy-2-furoyl-CoA(5−)]: CHEBI:57365; formula C26H33N7O19P3S, charge -5; SMILES CC(C)(COP(=O)([O-])OP(=O)([O-])OC[C@H]1O[C@@H](n2cnc3c(N)ncnc32)[C@H](O)[C@@H]1OP(=O)([O-])[O-])[C@@H](O)C(=O)NCCC(=O)NCCSC(=O)c1ccc([O-])o1
- AH2 [hydrogen donor]: CHEBI:17499; formula H2R, charge 0; SMILES [H]*[H]
- H(+) [hydron]: CHEBI:15378; formula H, charge 1; SMILES [H+]
Reaction SMILES (left to right): CC(C)(COP(=O)([O-])OP(=O)([O-])OC[C@H]1O[C@@H](N2C=NC3=C2N=CN=C3N)[C@H](O)[C@@H]1OP(=O)([O-])[O-])[C@@H](O)C(=O)NCCC(=O)NCCSC(=O)C1=CC=CO1.*.[H]O[H]>>CC(C)(COP(=O)([O-])OP(=O)([O-])OC[C@H]1O[C@@H](N2C=NC3=C2N=CN=C3N)[C@H](O)[C@@H]1OP(=O)([O-])[O-])[C@@H](O)C(=O)NCCC(=O)NCCSC(=O)C1=CC=C([O-])O1.[H]*[H].[H+]
Status: approved, chemically balanced.
Gene Ontology function: GO:0047542 2-furoyl-CoA dehydrogenase activity
Cross-references: MetaCyc 2-FUROYL-COA-DEHYDROGENASE-RXN; KEGG R02987

Literature: PMID:4655411
